Glyoxylate cycle in Eremothecium gossypii (strain ATCC 10895 / CBS 109.51 / FGSC 9923 / NRRL Y-1056) (Yeast) (Ashbya gossypii)

Class: Carbohydrate metabolism

Sub-pathway: (S)-malate from isocitrate
Step 1 of 2: Isocitrate lyase, gene ICL1 (ADL066C), UniProt O94198, EC 4.1.3.1, 4.1.3.30
  D-threo-isocitrate = glyoxylate + succinate [RHEA:13245]
  (2S,3R)-3-hydroxybutane-1,2,3-tricarboxylate = pyruvate + succinate [RHEA:16809]
  Cofactors: Mg(2+)
  Location: Glyoxysome
  Function: Catalyzes the formation of succinate and glyoxylate from isocitrate, a key step of the glyoxylate cycle, which operates as an anaplerotic route for replenishing the tricarboxylic acid cycle. Required for growth on ethanol or acetate, but dispensable when fermentable carbon sources are available. Also acts on 2-methylisocitrate.
